Organism: Homo sapiens
Specific function: Acts as an endocytic receptor mediating clathrin dependent endocytosis. Macrophage-restricted adhesion molecule that mediates sialic-acid dependent binding to lymphocytes, including granulocytes, monocytes, natural killer cells, B-cells and CD8 T-cells. Preferentially binds to alpha-2,3-linked sialic acid (By similarity). Binds to SPN/CD43 on T-cells (By similarity). May play a role in hemopoiesis.
Domains: I-set (PF07679), V-set (PF07686), C2-set_2 (PF08205), Ig_2 (PF13895)

Pathways:
Cell adhesion molecules (map04514)

Gene Ontology:
Biological process: clathrin-dependent endocytosis of virus by host cell; cell-cell adhesion; cell-matrix adhesion; inflammatory response
Cellular component: plasma membrane; late endosome; integral to membrane; early endosome; extracellular region
Molecular function: virion binding; carbohydrate binding

References:
PMID 14702039, PMID 11780052, PMID 11133773, PMID 11214971

Protein: Sialoadhesin (gene SIGLEC1, UniProt Q9BZZ2, HMDBP14322); also called Sialic acid-binding Ig-like lectin 1, Siglec-1